MNXR207324: reaction in the MetaNetX namespace

Reaction: (S)-carnitine [side 1] + (9Z,12Z,15Z)-octadecatrienoate [side 2] = (S)-carnitine [side 2] + (9Z,12Z,15Z)-octadecatrienoate [side 1]
Mass and charge balanced. Transport between compartments.
Compounds:
- (S)-carnitine (MNXM1105736; chebi:11060), C7H15NO3, charge 0, SMILES C[N+](C)(C)C[C@@H](O)CC(=O)[O-]
- (9Z,12Z,15Z)-octadecatrienoate (MNXM1108303; chebi:32387), C18H29O2, charge -1, SMILES CC/C=C\C/C=C\C/C=C\CCCCCCCC(=O)[O-]

The same reaction in each source database:
- VMH r2513: L-Carnitine [cytosol] + alpha-linolenate [endoplasmic reticulum] => L-Carnitine [endoplasmic reticulum] + alpha-linolenate [cytosol]
